DPH6: pathway-derived functional interactions
Reactome functional interaction network. Organism: Homo sapiens.

- DPH6 acts on [catalysis] EEF2.